FOXO6 (Homo sapiens): relations recorded in INOH
The pairs below are inferred automatically from reactions and complexes. Any citations are for those, not for the pair itself. Where INOH names a whole class, such as kinases, every member is listed, tested or not.

FOXO6 has its phosphorylation controlled by AKT1 [PMID 10102273, 10358075, 12857750, 15005655, 15987244, 16272144 and 5 more]; AKT2 [PMID 10102273, 10358075, 12857750, 15005655, 15987244, 16272144 and 5 more]; AKT3 [PMID 10102273, 10358075, 12857750, 15005655, 15987244, 16272144 and 5 more].
FOXO6 has its state changed by AKT1 [PMID 10102273, 10358075, 12857750, 15005655, 15987244, 16272144 and 5 more].